MNXR148295: (3Z)-phytochromobilin:ferredoxin oxidoreductase

Reaction: 2 a reduced ferredoxin [iron-sulfur] cluster + 2 H(+) + biliverdin IXalpha = 2 an oxidized ferredoxin [iron-sulfur] cluster + (3Z)-phytochromobilin
Mass and charge balanced.
EC numbers: 1.3.7.4 (phytochromobilin:ferredoxin oxidoreductase)

The same reaction in each source database:
- KEGG R03678 ((3Z)-phytochromobilin:ferredoxin oxidoreductase): (3Z)-Phytochromobilin + 2 Oxidized ferredoxin <=> Biliverdin + 2 Reduced ferredoxin
- MetaCyc 1.3.7.4-RXN: (3Z)-phytochromobilin + 2 an oxidized ferredoxin [iron-sulfur] cluster <= (Z,Z)-biliverdin-IX alpha + 2 a reduced ferredoxin [iron-sulfur] cluster + 2 H+
- ModelSEED rxn11991 ((3Z)-phytochromobilin:ferredoxin oxidoreductase; R03678): (3Z)-Phytochromobilin + 2 Oxidizedferredoxin = 2 H+ + Biliverdin + 2 Reducedferredoxin
